Curated chemical-gene interactions, Comparative Toxicogenomics Database
Organism: Homo sapiens

The compound results in decreased expression of mRNA:
- CDK6, EPHB2, MAGED1, MMP2, SOX17 (PMID 23124089)

The compound results in increased expression of mRNA:
- CDH5 (PMID 23124089)

The compound results in decreased expression of protein:
- CDK6 (PMID 23124089)

Interactions in context:
- the compound inhibits the reaction [Epinephrine results in increased activity of ADRB1 protein] (PMID 30155694)
- the compound inhibits the reaction [Epinephrine results in increased activity of ADRB2 protein] (PMID 30155694)
- the compound inhibits the reaction [CSF2 protein results in increased phosphorylation of STAT3 protein] (PMID 23124089)

Compound: columbamine (MeSH C055786)
